Organism: Escherichia coli K-12 MG1655
General function: transmembrane transport

Protein: Uncharacterized protein YdhJ (ydhJ, b1644, UniProt P76185)